beta-1,2,3,4,5,6-Hexachlorocyclohexane (an/aerobic): biotransformation pathway (enviPath, EAWAG-BBD)

During the production of the pesticide Lindane (gamma-hexachlorocyclohexane (HCH)), about 85% of the product consisted of isomers such as alpha-, beta- and delta-HCH. They were discarded into the environment, causing serious soil pollution. Aerobic biodegradation mineralizes alpha-, gamma-, and delta-HCH, whereas beta-HCH persists. Therefore, the degradation of beta-HCH and the other isomers was studied under anaerobic conditions by Peter Middeldorp (Environmental Science and Technology (1996) 30(7):2345-2349), in order to develop an anaerobic soil treatment process. beta-HCH was found to anaerobically biodegrade to benzene and chlorobenzene, both of which can undergo further degradation aerobically. The pathway from beta-HCH to benzene and chlorobenzene is the first anaerobic pathway in the EAWAG-BBD. This pathway can be carried out by a Dehalobacter sp. in coculture with a Sedimentibacter sp. ([http://www.ncbi.nlm.nih.gov/pubmed/16329975|van Doesburg et al., 2005]). A second, aerobic, beta-HCH metabolic pathway is mediated by haloalkane dehalogenase LinB in Sphingomonas paucimobilis UT26. The stereochemistry of the 2,3,4,5,6-pentachlorocyclohexanol has not been determined; the stereoisomer shown is based on beta-HCH. The pentachlorocyclohexane is not further metabolized ([http://www.ncbi.nlm.nih.gov/pubmed/15812056|Nagata et al., 2004]). The biodegradation pathway for gamma-hexachlorocyclohexane is found elsewhere.